Text mining of the figure suggests these Homo sapiens genes: DLAT, FDX1, RALA, FES, ATP7A, MYOF, ATF6, XBP1, VDAC1, MTOR

Caption: The influence of cuproptosis on subcellular structures. (A) Mitochondria are the core reactors of copper-induced death. Excessive Cu2+ entering the matrix is reduced to Cu+ by FDX1, directly damaging the mitochondrial cristae structure and causing fragmentation of Fe-S cluster proteins and disruption of the electron transport chain, ultimately leading to membrane potential collapse and energy metabolism failure. (B) The lysosome performs compensatory isolation function. ATP7A pumps excessive Cu2+ into the lumen, while membrane proteins MYOF/RalA are upregulated to enhance lipid transport, promoting the formation of tunnel nanotubes (TNTs), transforming the lysosome from an isolated vesicle to a networked copper distribution center, with its morphology becoming irregular and the exocytosis activity enhanced. (C) The endoplasmic reticulum experiences severe stress and structural disorder. Copper toxicity leads to the accumulation of misfolded proteins in the lumen, triggering stress markers GRP78, PERK, IRE1α and ATF6, and causing the endoplasmic reticulum cavity to swell and tend to fragment; simultaneously, the IP3R-VDAC1 connection on the mitochondrial-associated membrane (MAM) is disrupted and calcium homeostasis is disrupted, further activating downstream stress pathways such as CHOP/XBP1s. (D) The neuronal synapse undergoes structural atrophy due to the inhibition of key pathways. Copper toxicity simultaneously inhibits the Wnt/β-catenin pathway and the PI3K/Akt/mTOR pathway, both of which synergistically result in a reduction in the number of dendritic spines, the atrophy of synaptic spines, and the deformation of the neurite
Paper: Cuproptosis: Biomarkers, Mechanisms and Treatments in Diseases. Shuhui Wang, et al. Molecules. 2026 Feb;31(3). PMC12898479, F4
Pathway figure: Influence of cuproptosis on subcellular structures
